Pathway figure: CHLAMYDIA PERSISTENCE – A TOOL TO DISSECT CHLAMYDIA-HOST INTERACTIONS
Paper: CHLAMYDIA PERSISTENCE – A TOOL TO DISSECT CHLAMYDIA-HOST INTERACTIONS. R.V. Schoborg. Microbes Infect. ;13(7):649-662. PMC3636554, F3
Text mining of the figure suggests these Homo sapiens genes: IFNB1, IDO1, APP, SUCLA2, TPSG1

Caption: Panel A. IFN-γ/receptor interaction activates at least 2 distinct pathways in human cells that limit chlamydial development. The first increases indoleamine-2,3-dioxygenase (IDO) activity, activating tryptophan to kynurenine catalysis and reducing host intracellular tryptophan concentration, which induces chlamydial persistence []. Genital C. trachomatis serovars can use exogenous indole to synthesize tryptophan, thus evading this response. In contrast, ocular serovars, which lack functional trpA/B genes, cannot utilize indole [; ]. The IFN-γ-inducible 65 kD guanylate binding proteins (GPBs) may also restrict C. trachomatis growth in human epithelial cells by activating autophagosomal destruction of the chlamydiae and/or by blocking chlamydial lipid acquisition []. As host sphingomyelin synthesis is required for efficient reactivation of C. trachomatis persistence [], the GBPs may function to keep persistent chlamydiae (induced by tryptophan limitation or other stimuli) from re-entering the productive developmental cycle until they can be disposed of by the host autophagic machinery. Panel B. IFN-γ/receptor interaction on murine cells inhibits chlamydial development primarily by inducing immunity-related GTPases (IRGs).C. trachomatis-infection can also increase IRG accumulation via a cPLA2 and IFN-β-dependent pathway []. IRGs do not induce persistence but may restrict both normal chlamydial development and recovery from persistence by inhibiting sphingomyelin transport [] and/or by increasing host autophagic activity [].C. muridarum, is more resistant to the anti-chlamydial effects of murine IRGs than are human C. trachomatis serovars due to the production of secreted inhibitory effectors [; ], one of which may be the cytotoxin []. Red lines represent those pathways that restrict chlamydial development; green lines those that promote chlamydial productive replication; arrowheads represent activation events and “T”s indicate inhibition.
